Organism: Homo sapiens

Regulation collected from pathway and interaction resources:
- MYC (Myc proto-oncogene protein) activates [this gene product] [SPIKE; PMID 17093053]
- hsa-miR-29a-3p targets the mRNA of [this gene product] [miRTarBase; PMID 21998710, 33683171]
- Binding partners, no direction known: RALBP1 [HINT, HuRI, IntAct; PMID 33961781, 32296183]

Intercellular roles and location: intracellular, plasma membrane, tight junction

Target: SAPCD2
Identifier: Q86UD0
Protein name: Suppressor APC domain-containing protein 2